MNXR206044: reaction in the MetaNetX namespace

Reaction: malonyl-CoA + acyl carrier protein = Malonyl-[acyl-carrier protein] + CoA
Not balanced or not checked.
Compounds:
- malonyl-CoA (MNXM1106093; chebi:57384), C24H33N7O19P3S, charge -5, SMILES CC(C)(COP(=O)([O-])OP(=O)([O-])OC[C@H]1O[C@@H](N2C=NC3=C2N=CN=C3N)[C@H](O)[C@@H]1OP(=O)([O-])[O-])[C@@H](O)C(=O)NCCC(=O)NCCSC(=O)CC(=O)[O-]
- acyl carrier protein (MNXM1563620; vmhM:ACP), H4S*, charge 0, SMILES [H]S[*]([H])([H])[H]
- Malonyl-[acyl-carrier protein] (MNXM1564024; vmhM:malACP), C3H3O3S*, charge 0, SMILES [*]SC(=O)CC(=O)O
- CoA (MNXM727276; chebi:57287), C21H32N7O16P3S, charge -4, SMILES CC(C)(COP(=O)([O-])OP(=O)([O-])OC[C@H]1O[C@@H](N2C=NC3=C2N=CN=C3N)[C@H](O)[C@@H]1OP(=O)([O-])[O-])[C@@H](O)C(=O)NCCC(=O)NCCS

The same reaction in each source database:
- VMH MACPMT: acyl carrier protein + Malonyl-CoA => Coenzyme A + Malonyl-[acyl-carrier protein]
- VMH MCOATA: acyl carrier protein + Malonyl-CoA => Coenzyme A + Malonyl-[acyl-carrier protein]
- VMH MCOATAm: Malonyl-CoA + acyl carrier protein => Coenzyme A + Malonyl-[acyl-carrier protein]
